Variant: RET fusion
KEGG variant 5979v1, Homo sapiens
Type: 
Gene: RET  ret proto-oncogene

Variations:
CCDC6-RET fusion, inversion inv(10)(q11.2q21); COSF: 1271
CCDC6-RET fusion, translocation t(10;10)(q11;q21); COSF: 1271
NCOA4-RET fusion, inversion inv(10)(q11q11); COSF: 1491
KIF5B-RET fusion, inversion inv(10)(p11q11); COSF: 1231

Networks:
ERK signaling (cancer) (nt06210)
Non-small cell lung cancer (nt06266)
Thyroid cancer (nt06274)

Diseases:
Non-small cell lung cancer (H00014)
Thyroid cancer (H00032)

Drugs that target it:
Pralsetinib (DG03223): D11712<US> D12354
Selpercatinib: D11713<JP/US>

References:
Li AY et al. RET fusions in solid tumors. Cancer Treat Rev 81:101911 (2019) doi:10.1016/j.ctrv.2019.101911
Drilon A et al. Targeting RET-driven cancers: lessons from evolving preclinical and clinical landscapes. Nat Rev Clin Oncol 15:151-167 (2018) doi:10.1038/nrclinonc.2017.175
Kondo T et al. Pathogenetic mechanisms in thyroid follicular-cell neoplasia. Nat Rev Cancer 6:292-306 (2006) doi:10.1038/nrc1836
Takeuchi K. Discovery Stories of RET Fusions in Lung Cancer: A Mini-Review. Front Physiol 10:216 (2019) doi:10.3389/fphys.2019.00216
